TRRAP (transformation/transcription domain associated protein)
Homo sapiens, CollecTRI

Content: signed transcription factor to target gene interactions collected from curated and text-mined resources

Activated targets (1):
- CCND2 (cyclin D2): TRRUST; PMID 11511535

Repressed targets (1):
- MITF (melanocyte inducing transcription factor): TRRUST; PMID 15581068
